# gpcr
Organism: Homo sapiens
Source: scConnect, type

Members (398):
1. ACKR1, ACKR2, ACKR3, ACKR4, ADCYAP1R1, ADGRA1, ADGRA2, ADGRA3, ADGRB1, ADGRB2, ADGRB3, ADGRD1, ADGRD2, ADGRE1, ADGRE2, ADGRE3, ADGRE4P, ADGRE5, ADGRF1, ADGRF2P, ADGRF3, ADGRF4, ADGRF5, ADGRG1, ADGRG2, ADGRG3, ADGRG4, ADGRG5, ADGRG6, ADGRG7, ADGRL1, ADGRL2, ADGRL3, ADGRL4, ADGRV1, ADORA1, ADORA2A, ADORA2B, ADORA3, ADRA1A, ADRA1B, ADRA1D, ADRA2A, ADRA2B, ADRA2C, ADRB1, ADRB2, ADRB3, AGTR1, AGTR2
2. APLNR, AVPR1A, AVPR1B, AVPR2, BDKRB1, BDKRB2, BRS3, C3AR1, C5AR1, C5AR2, CALCR, CALCRL, CASR, CCKAR, CCKBR, CCR1, CCR10, CCR2, CCR3, CCR4, CCR5, CCR6, CCR7, CCR8, CCR9, CCRL2, CELSR1, CELSR2, CELSR3, CHRM1, CHRM2, CHRM3, CHRM4, CHRM5, CMKLR1, CMKLR2, CNR1, CNR2, CRHR1, CRHR2, CX3CR1, CXCR1, CXCR2, CXCR3, CXCR4, CXCR5, CXCR6, CYSLTR1, CYSLTR2, DRD1
3. DRD2, DRD3, DRD4, DRD5, EDNRA, EDNRB, F2R, F2RL1, F2RL2, F2RL3, FFAR1, FFAR2, FFAR3, FFAR4, FPR1, FPR2, FPR3, FSHR, FZD1, FZD10, FZD2, FZD3, FZD4, FZD5, FZD6, FZD7, FZD8, FZD9, GABBR1, GABBR2, GALR1, GALR2, GALR3, GCGR, GHRHR, GHSR, GIPR, GLP1R, GLP2R, GNRHR, GNRHR2, GPBAR1, GPER1, GPR101, GPR107, GPR119, GPR12, GPR132, GPR135, GPR137
4. GPR139, GPR141, GPR142, GPR143, GPR146, GPR148, GPR149, GPR15, GPR150, GPR151, GPR152, GPR153, GPR156, GPR157, GPR158, GPR160, GPR161, GPR162, GPR17, GPR171, GPR173, GPR174, GPR176, GPR179, GPR18, GPR182, GPR183, GPR19, GPR20, GPR21, GPR22, GPR25, GPR26, GPR27, GPR3, GPR31, GPR32, GPR33, GPR34, GPR35, GPR37, GPR37L1, GPR39, GPR4, GPR42, GPR45, GPR50, GPR52, GPR55, GPR6
5. GPR61, GPR62, GPR63, GPR65, GPR68, GPR75, GPR78, GPR82, GPR83, GPR84, GPR85, GPR87, GPR88, GPRC5A, GPRC5B, GPRC5C, GPRC5D, GPRC6A, GRM1, GRM2, GRM3, GRM4, GRM5, GRM6, GRM7, GRM8, GRPR, HCAR1, HCAR2, HCAR3, HCRTR1, HCRTR2, HRH1, HRH2, HRH3, HRH4, HTR1A, HTR1B, HTR1D, HTR1E, HTR1F, HTR2A, HTR2B, HTR2C, HTR4, HTR5A, HTR6, HTR7, KISS1R, LGR4
6. LGR5, LGR6, LHCGR, LPAR1, LPAR2, LPAR3, LPAR4, LPAR5, LPAR6, LTB4R, LTB4R2, MAS1, MAS1L, MC1R, MC2R, MC3R, MC4R, MC5R, MCHR1, MCHR2, MLNR, MRGPRD, MRGPRE, MRGPRF, MRGPRG, MRGPRX1, MRGPRX2, MRGPRX3, MRGPRX4, MTNR1A, MTNR1B, NMBR, NMUR1, NMUR2, NPBWR1, NPBWR2, NPFFR1, NPFFR2, NPSR1, NPY1R, NPY2R, NPY4R, NPY5R, NPY6R, NTSR1, NTSR2, OPN1LW, OPN1MW, OPN1SW, OPN3
7. OPN4, OPN5, OPRD1, OPRK1, OPRL1, OPRM1, OXER1, OXGR1, OXTR, P2RY1, P2RY10, P2RY11, P2RY12, P2RY13, P2RY14, P2RY2, P2RY4, P2RY6, P2RY8, PRLHR, PROKR1, PROKR2, PTAFR, PTGDR, PTGDR2, PTGER1, PTGER2, PTGER3, PTGER4, PTGFR, PTGIR, PTH1R, PTH2R, QRFPR, RHO, RXFP1, RXFP2, RXFP3, RXFP4, S1PR1, S1PR2, S1PR3, S1PR4, S1PR5, SCTR, SMO, SSTR1, SSTR2, SSTR3, SSTR4
8. SSTR5, SUCNR1, TAAR1, TAAR2, TAAR3P, TAAR5, TAAR6, TAAR8, TAAR9, TACR1, TACR2, TACR3, TAS1R1, TAS1R2, TAS1R3, TAS2R1, TAS2R10, TAS2R13, TAS2R14, TAS2R16, TAS2R19, TAS2R20, TAS2R3, TAS2R30, TAS2R31, TAS2R38, TAS2R39, TAS2R4, TAS2R40, TAS2R41, TAS2R42, TAS2R43, TAS2R45, TAS2R46, TAS2R5, TAS2R50, TAS2R60, TAS2R7, TAS2R8, TAS2R9, TBXA2R, TPRA1, TRHR, TSHR, UTS2R, VIPR1, VIPR2, XCR1